RNASE-II-DEGRADATION-SUBSTRATE-MRNA (cpd28047) in ModelSEED biochemistry

Synonyms: RNase II degradation substrate mRNA

MetaCyc RNASE-II-DEGRADATION-SUBSTRATE-MRNA

Consumed in:
- RNASE-II-DEGRADATION-SUBSTRATE-MRNA <=> Nucleoside-Monophosphates (rxn17795, EC 3.1.13.1)
- RNASE-II-DEGRADATION-SUBSTRATE-MRNA <=> NUC-5-PHOSPHATE (rxn27550, EC 3.1.13.1)
- H2O + RNASE-II-DEGRADATION-SUBSTRATE-MRNA <=> Nucleoside-Monophosphates (rxn41080)